# SMIT
Class: transporter
Family: Sodium myo-inositol cotransporter transporters
Genes: human SLC5A3; mouse Slc5a3; rat Slc5a3

Ligands:
1. phlorizin (inhibitor, inhibition, non-selective; human; PMID 12133831)